Automatic matches of the figure's words to Homo sapiens gene names (unchecked): KRAS, HRAS, NRAS, ZHX2, ARAF, BRAF, RAF1, PIK3CA, PIK3CB, PIK3CD, PIK3CG, PIK3R3, PIK3R4, PIK3R5, PIK3R6, PIK3R1, PIK3R2, JAK1, JAK2, JAK3, TYK2, MAP2K7, MAP2K1, MAP2K2, AKT1, AKT2, AKT3, SOAT1, STAT1, STAT2, STAT3, STAT4, STAT6, STAT5A, STAT5B, MAPK1, MAPK3, MAPK11, MAPK12, MAPK13, MAPK14, MAPK8, MAPK9, MAPK10, MTOR

Caption: EML4-ALK signaling pathway
Paper: Mechanisms of Resistance to ALK Inhibitors and Corresponding Treatment Strategies in Lung Cancer. Jiajun Xie, et al. Int J Gen Med. 2025;18(NA). PMC12010037, F1
Pathway figure: Resistance to ALK Inhibitors and Corresponding Treatment Strategies in Lung Cancer
